MNXR159549: MNXR6565

Reaction: N6-Hydroxy-L-lysine + NADP(+) + H2O = L-lysine + O2 + NADPH
Not balanced or not checked.
Compounds:
- N6-Hydroxy-L-lysine (MNXM1093410; biggM:n6hlys)
- NADP(+) (MNXM5; chebi:58349), C21H25N7O17P3, charge -3, SMILES NC(=O)C1=CC=C[N+]([C@@H]2O[C@H](COP(=O)([O-])OP(=O)([O-])OC[C@H]3O[C@@H](N4C=NC5=C4N=CN=C5N)[C@H](OP(=O)([O-])[O-])[C@@H]3O)[C@@H](O)[C@H]2O)=C1
- H2O (WATER; mnx:WATER), H2O, charge 0, SMILES [H]O[H]
- L-lysine (MNXM1364268; chebi:32551), C6H15N2O2, charge 1, SMILES [NH3+]CCCC[C@H]([NH3+])C(=O)[O-]
- O2 (MNXM735438; chebi:15379), O2, charge 0, SMILES O=O
- NADPH (MNXM738702; chebi:57783), C21H26N7O17P3, charge -4, SMILES NC(=O)C1=CN([C@@H]2O[C@H](COP(=O)([O-])OP(=O)([O-])OC[C@H]3O[C@@H](N4C=NC5=C4N=CN=C5N)[C@H](OP(=O)([O-])[O-])[C@@H]3O)[C@@H](O)[C@H]2O)C=CC1

The same reaction in each source database:
- BiGG MBTG (MNXR6565): H2O H2O + Nicotinamide adenine dinucleotide phosphate + N6-Hydroxy-L-lysine = L-Lysine + Nicotinamide adenine dinucleotide phosphate - reduced + O2 O2
